xanthine dehydrogenase
EC 1.17.1.4
Class: Oxidoreductases > Acting on CH or CH2 groups > With NAD+ or NADP+ as acceptor
Systematic name: xanthine:NAD+ oxidoreductase
Also called: NAD+-xanthine dehydrogenase; xanthine-NAD+ oxidoreductase; xanthine/NAD+ oxidoreductase; xanthine oxidoreductase

[Reaction]
* xanthine + NAD+ + H2O = urate + NADH + H+

[Reactions in KEGG]
* Hypoxanthine + NAD+ + H2O <=> Xanthine + NADH + H+ (R01768)
* Adenine + NAD+ + H2O <=> 8-Hydroxyadenine + NADH + H+ (R12987)
* 8-Hydroxyadenine + NAD+ + H2O <=> 2,8-Dihydroxyadenine + NADH + H+ (R12988)
* Xanthine + NAD+ + H2O <=> Urate + NADH + H+ (R02103)

[Substrates]
* xanthine; NAD+; H2O

[Products]
* urate; NADH; H+

[Pathways]
* Purine metabolism (map00230)
* Metabolic pathways (map01100)
* Microbial metabolism in diverse environments (map01120)

[Comment]
* Acts on a variety of purines and aldehydes, including hypoxanthine. The mammalian enzyme can also convert all-trans retinol to all-trans-retinoate, while the substrate is bound to a retinoid-binding protein [14]. The enzyme from eukaryotes contains [2Fe-2S], FAD and a molybdenum centre. The mammalian enzyme predominantly exists as the NAD-dependent dehydrogenase (EC 1.17.1.4). During purification the enzyme is largely converted to an O2-dependent form, xanthine oxidase (EC 1.17.3.2). The conversion can be triggered by several mechanisms, including the oxidation of cysteine thiols to form disulfide bonds [2,6,8,15] [which can be catalysed by EC 1.8.4.7, enzyme-thiol transhydrogenase (glutathione-disulfide) in the presence of glutathione disulfide] or limited proteolysis, which results in irreversible conversion. The conversion can also occur in vivo [2,7,15].

[Orthologs]
* xanthine dehydrogenase YagS FAD-binding subunit (yagS, K11178): E. coli paoB
* xanthine dehydrogenase large subunit (xdhB, K13482)
* xanthine dehydrogenase small subunit (xdhA, K13481)
* xanthine dehydrogenase/oxidase (XDH, K00106): human XDH; Arabidopsis XDH1, XDH2
* xanthine dehydrogenase YagR molybdenum-binding subunit (yagR, K11177): E. coli paoC
* xanthine dehydrogenase molybdenum-binding subunit (ygeS, xdhA, K00087): E. coli xdhA
* xanthine dehydrogenase FAD-binding subunit (ygeT, xdhB, K13479): E. coli xdhB

[History]
* EC 1.17.1.4 created 1972 as EC 1.2.1.37, transferred 1984 to EC 1.1.1.204, modified 1989, transferred 2004 to EC 1.17.1.4, modified 2011

[References]
* Battelli MG and Lorenzoni E. Purification and properties of a new glutathione-dependent thiol:disulphide oxidoreductase from rat liver. Biochem J 207:133-8 (1982) PMID:6960894
* Corte ED and Stirpe F. The regulation of rat liver xanthine oxidase. Involvement of thiol groups in the conversion of the enzyme activity from dehydrogenase (type D) into oxidase (type O) and purification of the enzyme. Biochem J 126:739-45 (1972) PMID:4342395
* PARZEN SD and FOX AS. PURIFICATION OF XANTHINE DEHYDROGENASE FROM DROSOPHILA MELANOGASTER. Biochim Biophys Acta 92:465-71 (1964) PMID:14264879
* Rajagopalan KV and Handler P. Purification and properties of chicken liver xanthine dehydrogenase. J Biol Chem 242:4097-107 (1967) PMID:4294045
* Smith ST et al. Purification and properties of xanthine dehydroganase from Micrococcus lactilyticus. J Biol Chem 242:4108-17 (1967) PMID:6061702
* Ikegami T and Nishino T. The presence of desulfo xanthine dehydrogenase in purified and crude enzyme preparations from rat liver. Arch Biochem Biophys 247:254-60 (1986) PMID:3459393
* Engerson TD et al. Conversion of xanthine dehydrogenase to oxidase in ischemic rat tissues. J Clin Invest 79:1564-70 (1987) PMID:3294898
* Saito T et al. Interconversion between NAD-dependent and O2-dependent types of rat liver xanthine dehydrogenase and difference in kinetic and redox properties between them. Adv Exp Med Biol 253B:179-83 (1989) PMID:2610112
* Parschat K et al. Xanthine dehydrogenase from Pseudomonas putida 86: specificity, oxidation-reduction potentials of its redox-active centers, and first EPR characterization. Biochim Biophys Acta 1544:151-65 (2001) PMID:11341925
* Ichida K et al. Cloning of the cDNA encoding human xanthine dehydrogenase (oxidase): structural analysis of the protein and chromosomal location of the gene. Gene 133:279-84 (1993) PMID:8224915
* Enroth C et al. Crystal structures of bovine milk xanthine dehydrogenase and xanthine oxidase: structure-based mechanism of conversion. Proc Natl Acad Sci U S A 97:10723-8 (2000) PMID:11005854
* Truglio JJ et al. Crystal structures of the active and alloxanthine-inhibited forms of xanthine dehydrogenase from Rhodobacter capsulatus. Structure (Camb) 10:115-25 (2002) PMID:11796116
* Hille R. The Mononuclear Molybdenum Enzymes. Chem Rev 96:2757-2816 (1996) PMID:11848841
* Taibi G et al. Xanthine dehydrogenase processes retinol to retinoic acid in human mammary epithelial cells. J Enzyme Inhib Med Chem 23:317-27 (2008) PMID:18569334
* Nishino T et al. Mammalian xanthine oxidoreductase - mechanism of transition from xanthine dehydrogenase to xanthine oxidase. FEBS J 275:3278-89 (2008) PMID:18513323
